Regulon: MlnR regulon
Species: Bordetella bronchiseptica RB50
Database: RegPrecise 3
Biological process: Malonate metabolism
Regulator family: GntR/Others
Regulator locus tag: BB3362
Regulog: MlnR - Alcaligenaceae
Regulator type: Transcription factor
Size: 9 genes in 1 operons
Method: comparative genomics reconstruction; positions are relative to the first gene's start codon

Regulated operons:
Operon mlnR-matA-BB3360-matB-BB3358-sodC-BAV2471-BAV2470-BAV2469
  Site: TTATTCATAATTATGAATTA at -37 (score 6.7)
  mlnR (BB3362): Transcriptional regulator of malonate metabolism, GntR family
  matA (BB3361): Malonyl-CoA decarboxylase
  BB3360: methylmalonyl CoA decarboxylase/enoyl-CoA hydratase
  matB (BB3359): Malonyl CoA synthetase
  BB3358: putative exported protein
  sodC (BB3357): Superoxide dismutase [Cu-Zn] precursor (EC 1.15.1.1)
  BAV2471 (BB3356): ABC transporter substrate-binding protein
  BAV2470 (BB3355): ABC transporter, permease protein
  BAV2469 (BB3354): ABC transporter, ATP-binding protein
